OptFlux repository model iCAC490: trypthophan metabolism
Organism: Clostridium acetobutylicum ATCC 824
1 reaction and 1 gene.

- ATP + L-Tryptophan + 0.77 H+ + tRNA(Trp) ⇌ Diphosphate + AMP + L-Tryptophanyl-tRNA(Trp) in the cytoplasm. L-Tryptophan -tRNA(Trp) ligase (AMP-forming) (EC 6.1.1.2), encoded by Unassigned.